Category: transferrin
Organism: Homo sapiens
Source: HPMR, functional category of intercellular communication
Parent category: receptor

Members (34):
- ATP6AP2, ATRN, CD300LB, CD36, CD44, CD47, CNTN1, FCGR3A, FCGR3B, GPC1, HHIP, HMMR, IZUMO1, MAGED1, MEGF11, NCSTN, OGFR, PLAUR, PROCR, RELL1, RELL2, RTN4R, SCARF1, SEZ6L2, SIGMAR1, STAB2, STRA6, TFR2, TFRC, TGFBR3, TMEFF1, TMEM11, TREM1, TREM2